RHEA:36115: gibberellin A9 O-methyltransferase

Enzyme classification: EC 2.1.1.275, gibberellin A9 O-methyltransferase; EC 2.1.1.276, gibberellin A4 carboxyl methyltransferase
Equation: gibberellin A3 + S-adenosyl-L-methionine = O-methyl gibberellin A3 + S-adenosyl-L-homocysteine
Participants:
- gibberellin A3 [gibberellin A3(1−)]: CHEBI:58590; formula C19H21O6, charge -1; SMILES C=C1C[C@]23C[C@@]1(O)CC[C@H]2[C@@]12C=C[C@H](O)[C@@](C)(C(=O)O1)[C@H]2[C@@H]3C(=O)[O-]
- S-adenosyl-L-methionine [S-adenosyl-L-methionine zwitterion]: CHEBI:59789; formula C15H23N6O5S, charge 1; SMILES C[S+](CC[C@H]([NH3+])C(=O)[O-])C[C@H]1O[C@@H](n2cnc3c(N)ncnc32)[C@H](O)[C@@H]1O
- O-methyl gibberellin A3 [gibberellin A3 methyl ester]: CHEBI:73253; formula C20H24O6, charge 0; SMILES C=C1C[C@]23C[C@@]1(O)CC[C@H]2[C@@]12C=C[C@H](O)[C@@](C)(C(=O)O1)[C@H]2[C@@H]3C(=O)OC
- S-adenosyl-L-homocysteine [S-adenosyl-L-homocysteine zwitterion]: CHEBI:57856; formula C14H20N6O5S, charge 0; SMILES Nc1ncnc2c1ncn2[C@@H]1O[C@H](CSCC[C@H]([NH3+])C(=O)[O-])[C@@H](O)[C@H]1O
Reaction SMILES (left to right): [H][C@@]12CC[C@]3(O)C[C@]1(CC3=C)[C@@H](C(=O)[O-])[C@@]1([H])[C@@]23C=C[C@H](O)[C@@]1(C)C(=O)O3.C[S+](CC[C@H]([NH3+])C(=O)[O-])C[C@H]1O[C@@H](N2C=NC3=C2N=CN=C3N)[C@H](O)[C@@H]1O>>[H][C@@]12CC[C@]3(O)C[C@]1(CC3=C)[C@@H](C(=O)OC)[C@@]1([H])[C@@]23C=C[C@H](O)[C@@]1(C)C(=O)O3.NC1=NC=NC2=C1N=CN2[C@@H]1O[C@H](CSCC[C@H]([NH3+])C(=O)[O-])[C@@H](O)[C@H]1O
Status: approved, chemically balanced.

Literature: PMID:17220201
